MNXR172588: 2-hydroxymuconate tautomerase

Reaction: (4Z)-5-Chloro-2-oxo-4-hexenedioate (MNXM1100022) = (4Z)-5-Chloro-2-hydroxymuconate (MNXM1100023)
Not balanced or not checked.
Compounds:
- (4Z)-5-Chloro-2-oxo-4-hexenedioate (MNXM1100022; sabiorkM:30623)
- (4Z)-5-Chloro-2-hydroxymuconate (MNXM1100023; sabiorkM:30624)
EC numbers: 5.3.2.6 (2-hydroxymuconate tautomerase)

The same reaction in each source database:
- SABIO-RK 14762: (4Z)-5-Chloro-2-hydroxymuconate = (4Z)-5-Chloro-2-oxo-4-hexenedioate
